Organism: Pseudomonas aeruginosa PAO1
Location: Cytoplasmic
General function: cellular amino acid metabolic process, glycine metabolic process, L-serine metabolic process, threonine metabolic process, isoleucine biosynthetic process
Specific function: phosphoenolpyruvate carboxykinase (ATP) activity, L-threonine ammonia-lyase activity

Reactions
L-threonine => 2-oxobutanoate + ammonium

Gene Ontology
Function: phosphoenolpyruvate carboxykinase (ATP) activity; L-threonine ammonia-lyase activity
Process: cellular amino acid metabolic process; glycine metabolic process; L-serine metabolic process; threonine metabolic process; isoleucine biosynthetic process

Protein: threonine dehydratase, biosynthetic threonine deaminase (ilvA1, PA0331)